Androgen metabolism scheme
Normalized testosterone glucuronide as a potential urinary biomarker for highly variable UGT2B17 in children 7 to 18 years. Haeyoung Zhang, et al. Clin Pharmacol Ther. ;107(5):1149-1158. PMC7167343, F1

Simplified androgen metabolism scheme, is shown, with relative UGT contribution in glucuronidation depicted in blue. Dashed arrow and box indicate a separately regulated metabolic pathway for epitestosterone and epiandrosterone that is not fully understood.

Candidate Homo sapiens genes, from OCR of the figure and alias matching: UGT2B7, UGT2B17, UGT2B15, TG
